Koduru2022 - Lactobacillus casei BL23 (BioModels MODEL2210190002): Alternate carbon metabolism
Organism: Lacticaseibacillus casei BL23
67 reactions and 82 genes.

reaction | equation | compartment | EC | gene rule | PMID
N-acetylglucosamine kinase | N-Acetyl-D-glucosamine + ATP => N-Acetyl-D-glucosamine 6-phosphate + ADP + H+ | cytoplasm | 2.7.1.59 | COBRAProtein46 [LCABL_RS14540] | -
N-acetylmuramic acid 6-phosphate etherase | N-Acetylmuramic acid 6-phosphate + H2O <=> N-Acetyl-D-glucosamine 6-phosphate + 2 H+ + D-Lactate | cytoplasm | 4.2.1.126 | COBRAProtein46 [LCABL_RS14540] | -
N-acetylglucosamine-6-phosphate deacetylase | N-Acetyl-D-glucosamine 6-phosphate + H2O => Acetate + D-Glucosamine 6-phosphate | cytoplasm | 3.5.1.25 | COBRAProtein77 [LCABL_RS09900] or COBRAProtein76 [LCABL_RS01440] | -
glucosamine-6-phosphate deaminase | D-Glucosamine 6-phosphate + H2O => D-Fructose 6-phosphate + Ammonium | cytoplasm | 3.5.99.6 | COBRAProtein230 [LCABL_RS15180] | -
glutamine-fructose-6-phosphate transaminase | D-Fructose 6-phosphate + L-Glutamine => D-Glucosamine 6-phosphate + L-Glutamate | cytoplasm | 2.6.1.16 | COBRAProtein250 [LCABL_RS05830] or COBRAProtein251 [LCABL_RS10660] | -
phosphoglucosamine mutase | D-Glucosamine 1-phosphate <=> D-Glucosamine 6-phosphate | cytoplasm | 5.4.2.10 | COBRAProtein414 [LCABL_RS05825] | -
methionyl aminopeptidase | Gly glu L + H2O <=> L-Glutamate + Glycine | cytoplasm | 3.4.11.18 | COBRAProtein364 [LCABL_RS06155] | -
methionyl aminopeptidase | Gly asp L + H2O <=> L-Aspartate + Glycine | cytoplasm | 3.4.11.18 | COBRAProtein364 [LCABL_RS06155] | -
mannitol-1-phosphate 5-dehydrogenase | D-Mannitol 1-phosphate + NAD+ <=> D-Fructose 6-phosphate + H+ + NADH | cytoplasm | 1.1.1.17 | COBRAProtein350 [LCABL_RS15160] or COBRAProtein348 [LCABL_RS02065] or COBRAProtein349 [LCABL_RS02235] | -
mannose-6-phosphate isomerase | D-Mannose 6-phosphate <=> D-Fructose 6-phosphate | cytoplasm | 5.3.1.8 | COBRAProtein359 [LCABL_RS01425] or COBRAProtein360 [LCABL_RS03105] | -
sorbitol-6-phosphate dehydrogenase | NAD+ + D-Sorbitol 6-phosphate <=> D-Fructose 6-phosphate + H+ + NADH | cytoplasm | 1.1.1.140 | COBRAProtein680 [LCABL_RS14210] | -
6-phospho-3-hexuloisomerase | Arabino-3-hexulose-6-P <=> D-Fructose 6-phosphate | cytoplasm | 5.3.1.27 | COBRAProtein689 [LCABL_RS02080] or COBRAProtein690 [LCABL_RS02225] | -
N-acetylmuramoyl-L-alanine amidase | N-Acetyl-D-muramoyl-L-alanine + H2O => N-Acetyl-D-muramoate + L-Alanine | cytoplasm | 3.5.1.28 | COBRAProtein90 [LCABL_RS08555] | -
L-arabinose isomerase | L-Arabinose <=> L-Ribulose | cytoplasm | 5.3.1.4 | COBRAProtein94 [LCABL_RS09660] | -
Dihydroxyacetone phosphotransferase | Dihydroxyacetone + Phosphoenolpyruvate => Dihydroxyacetone phosphate + Pyruvate | cytoplasm | 2.7.1.121 | (COBRAProtein169 [LCABL_RS02435] and COBRAProtein168 [LCABL_RS02430] and COBRAProtein42 [LCABL_RS09670] and COBRAProtein41 [LCABL_RS09665]) or (COBRAProtein170 [LCABL_RS02440] and COBRAProtein169 [LCABL_RS02435] and COBRAProtein168 [LCABL_RS02430] and COBRAProtein42 [LCABL_RS09670] and COBRAProtein41 [LCABL_RS09665]) | -
D Fructose 1 phosphate D glyceraldehyde 3 phosphate lyase | D-Fructose 1-phosphate <=> Dihydroxyacetone phosphate + D-Glyceraldehyde | cytoplasm | 4.1.2.13 | COBRAProtein200 [LCABL_RS02480] or COBRAProtein608 [LCABL_RS13875] or COBRAProtein607 [LCABL_RS10780] | -
L xylulose 1 phosphate glycolaldehyde lyase glycerone phosphate forming | Xylulose 1-phosphate <=> Dihydroxyacetone phosphate + Glycolaldehyde + 3 H+ | cytoplasm | - | COBRAProtein675 [LCABL_RS00840] | -
deoxyribose-phosphate aldolase | 2-Deoxy-D-ribose 5-phosphate => Acetaldehyde + Glyceraldehyde 3-phosphate | cytoplasm | 4.1.2.4 | COBRAProtein187 [LCABL_RS01355] or COBRAProtein188 [LCABL_RS03130] | -
lactase | H2O + Lactose => D-Galactose + D-Glucose | cytoplasm | 3.2.1.23 | COBRAProtein337 [LCABL_RS13845] or COBRAProtein336 [LCABL_RS01445] | -
aldose 1-epimerase | D-Galactose <=> alpha-D galactose | cytoplasm | 5.1.3.3 | COBRAProtein234 [LCABL_RS07960] or COBRAProtein235 [LCABL_RS09810] | -
galactokinase | alpha-D galactose + ATP => ADP + alpha-D-Galactose 1-phosphate + H+ | cytoplasm | 2.7.1.6 | COBRAProtein233 [LCABL_RS03600] | -
galactose-1-phosphate uridylyltransferase | alpha-D-Galactose 1-phosphate + H+ + UTP <=> Diphosphate + UDPgalactose | cytoplasm | 2.7.7.10 | COBRAProtein240 [LCABL_RS03610] | -
UDPglucose 4-epimerase | UDPglucose <=> UDPgalactose | cytoplasm | 5.1.3.2 | COBRAProtein527 [LCABL_RS10650] or COBRAProtein526 [LCABL_RS03605] | -
UDPglucose--hexose-1-phosphate uridylyltransferase | alpha-D-Galactose 1-phosphate + UDPglucose <=> D-Glucose 1-phosphate + UDPgalactose | cytoplasm | 2.7.7.12 | COBRAProtein240 [LCABL_RS03610] or COBRAProtein240 [LCABL_RS03610] | -
UTP-glucose-1-phosphate uridylyltransferase | D-Glucose 1-phosphate + H+ + UTP <=> Diphosphate + UDPglucose | cytoplasm | 2.7.7.9 | COBRAProtein247 [LCABL_RS06180] | -
Phosphofructokinase | ATP + D-Tagatose-6-phosphate => ADP + H+ + D-Tagatose-1,6-biphosphate | cytoplasm | 2.7.1.11 | COBRAProtein411 [LCABL_RS03660] | -
Tagatose-bisphosphate aldolase | D-Tagatose-1,6-biphosphate => Dihydroxyacetone phosphate + Glyceraldehyde 3-phosphate | cytoplasm | 4.1.2.40 | COBRAProtein618 [LCABL_RS03665] or COBRAProtein619 [LCABL_RS13495] or COBRAProtein617 [LCABL_RS01950] | -
phosphomannomutase | D-Mannose 1-phosphate <=> D-Mannose 6-phosphate | cytoplasm | 5.4.2.8 | COBRAProtein428 [LCABL_RS05240] | -
Raffinose galactohydrolase | H2O + Raffinose => D-Galactose + Sucrose | cytoplasm | 3.2.1.22 | COBRAProtein237 [LCABL_RS11030] | -
UDP-N-acetylenolpyruvoylglucosamine reductase | H+ + NADPH + UDP-N-acetyl-3-O-(1-carboxyvinyl)-D-glucosamine => NADP+ + UDP-N-acetylmuramate | cytoplasm | 1.1.1.158 | COBRAProtein521 [LCABL_RS05750] | -
alpha-xylosidase YicI | H2O + xyloside => D-Xylose | cytoplasm | 3.2.1.177 | COBRAProtein543 [LCABL_RS02355] | -
xylose isomerase | D-Xylose <=> D-Xylulose | cytoplasm | 5.3.1.5 | COBRAProtein649 [LCABL_RS06330] | -
xylulokinase | ATP + D-Xylulose => ADP + H+ + D-Xylulose 5-phosphate | cytoplasm | 2.7.1.17 | COBRAProtein301 [LCABL_RS01140] or COBRAProtein669 [LCABL_RS01980] or COBRAProtein670 [LCABL_RS14360] | -
L-ribulose-phosphate 4-epimerase | L-Ribulose 5-phosphate <=> D-Xylulose 5-phosphate | cytoplasm | 5.1.3.4 | COBRAProtein678 [LCABL_RS14215] | -
Epimelibiose galactohydrolase | Epimelibiose + H2O => D-Galactose + D-Mannose | cytoplasm | 3.2.1.22 | COBRAProtein237 [LCABL_RS11030] | -
1-alpha-D-Galactosyl-myo-inositol galactohydrolase | 1 alpha D Galactosyl myo inositol + H2O => D-Galactose + myo-Inositol | cytoplasm | 3.2.1.22 | COBRAProtein237 [LCABL_RS11030] | -
inositol 2-dehydrogenase | myo-Inositol + NAD+ => 2-Inosose + H+ + NADH | cytoplasm | 1.1.1.18 | COBRAProtein334 [LCABL_RS01110] or COBRAProtein333 [LCABL_RS01105] | -
Inosose dehydratase | 2-Inosose => D-2,3-Diketo 4-deoxy-epi-inositol + H2O | cytoplasm | 4.2.1.44 | COBRAProtein613 [LCABL_RS01115] | -
D-2,3-Diketo 4-deoxy-epi-inositol dehydratase | D-2,3-Diketo 4-deoxy-epi-inositol + H2O => 2-Deoxy-5-keto-D-gluconic acid + H+ | cytoplasm | 4.2.1.44 | COBRAProtein616 [LCABL_RS13985] and COBRAProtein615 [LCABL_RS01090] | -
Galactosylglycerol galactohydrolase | Galactosylglycerol + H2O => D-Galactose + Glycerol | cytoplasm | 3.2.1.22 | COBRAProtein237 [LCABL_RS11030] | -
L Arabitol NADP 1 oxidoreductase | L-Arabinose + H+ + NADPH <=> L Arabinitol + NADP+ | cytoplasm | 1.1.1.21 | COBRAProtein598 [LCABL_RS01070] | -
Dihydroxyacetone kinase | ATP + Dihydroxyacetone => ADP + Dihydroxyacetone phosphate + 2 H+ | cytoplasm | 2.7.1.29 | COBRAProtein605 [LCABL_RS08945] and COBRAProtein603 [LCABL_RS02070] and COBRAProtein604 [LCABL_RS02075] | -
2,5-didehydrogluconate reductase | 2,5-diketo-D-gluconate + H+ + NADPH => 2-Dehydro-L-gulonate + NADP+ | cytoplasm | 1.1.1.274 | COBRAProtein606 [LCABL_RS04065] | -
R05549 | H2O + Mannotriose (beta-1,4) => D-Galactose + 11 H+ + Melibiose | cytoplasm | 3.2.1.22 | COBRAProtein237 [LCABL_RS11030] | -
a-galactosidase (melibiose) | H2O + Melibiose => D-Galactose + D-Glucose | cytoplasm | 3.2.1.22 | COBRAProtein237 [LCABL_RS11030] or COBRAProtein239 [LCABL_RS16380] or COBRAProtein238 [LCABL_RS16220] or COBRAProtein238 [LCABL_RS16220] or COBRAProtein236 [LCABL_RS05915] | -
2-Deoxy-5-keto-D-gluconate 6-phosphate aldolase | 2-Deoxy-5-keto-D-gluconic acid 6-phosphate => Dihydroxyacetone phosphate + Malonate semialdehyde | cytoplasm | 4.1.2.29 | COBRAProtein614 [LCABL_RS13995] | -
Methylmalonate-semialdehyde dehydrogenase (malonic semialdehyde) | CoA + Malonate semialdehyde + NAD+ => Acetyl-CoA + CO2 + NADH | cytoplasm | 1.2.1, 1.2.1.18, 1.2.1.27 | COBRAProtein630 [LCABL_RS01085] | -
glucosamine-1-phosphate N-acetyltransferase | Acetyl-CoA + D-Glucosamine 1-phosphate => N-Acetyl-D-glucosamine 1-phosphate + CoA + H+ | cytoplasm | 2.3.1.157 | COBRAProtein225 [LCABL_RS13435] | -
UDP-N-acetylglucosamine diphosphorylase | N-Acetyl-D-glucosamine 1-phosphate + H+ + UTP => Diphosphate + UDP-N-acetyl-D-glucosamine | cytoplasm | 2.7.7.23 | COBRAProtein225 [LCABL_RS13435] | -
UDP-N-acetylglucosamine 2-epimerase | UDP-N-acetyl-D-glucosamine <=> UDP-N-acetyl-D-mannosamine | cytoplasm | 5.1.3.14 | - | -
UDP N acetyl D glucosamine 4 epimerase | UDP-N-acetyl-D-glucosamine <=> UDP-N-acetyl-D-galactosamine | cytoplasm | 5.1.3.7 | COBRAProtein526 [LCABL_RS03605] | -
maltose O-acetyltransferase | Acetyl-CoA + Maltose => Acetyl-maltose + CoA | cytoplasm | 2.3.1.79 | COBRAProtein357 [LCABL_RS14970] | -
Galactose-6-phosphate isomerase | D-Tagatose-6-phosphate <=> D-Galactose 6-phosphate | cytoplasm | 5.3.1.26 | COBRAProtein621 [LCABL_RS03675] and COBRAProtein620 [LCABL_RS03670] | -
phosphopentomutase | alpha-D-Ribose 1-phosphate <=> alpha-D-Ribose 5-phosphate | cytoplasm | 5.4.2.7 | COBRAProtein623 [LCABL_RS01360] or COBRAProtein624 [LCABL_RS12330] | -
chitinase, extracellular | Chtn c + 2 H2O => 3 N-Acetyl-D-glucosamine | extracellular | 3.2.1.14 | COBRAProtein628 [LCABL_RS06080] or COBRAProtein629 [LCABL_RS06280] or COBRAProtein626 [LCABL_RS01175] or COBRAProtein626 [LCABL_RS01175] or COBRAProtein627 [LCABL_RS02280] | -
Methylmalonate semialdehyde dehydrogenase | 2-Methyl-3-oxopropanoate + CoA + NAD+ => CO2 + NADH + Propanoyl-CoA | cytoplasm | 1.2.1.27 | COBRAProtein630 [LCABL_RS01085] | -
L-fucose isomerase | L-fuculose <=> L-Fucose | cytoplasm | 5.3.1.3 | - | -
Galactonate dehydratase | D-Galactonate <=> 2-Dehydro-3-deoxy-D-galactonate + H2O | cytoplasm | 4.2.1.6 | COBRAProtein631 [LCABL_RS14530] | -
N-acetyl-D-mannosamine kinase | N-Acetyl-D-mannosamine + ATP => N-Acetyl-D-mannosamine 6-phosphate + ADP + H+ | cytoplasm | 2.7.1.60 | COBRAProtein638 [LCABL_RS13850] | -
N-acetylmannosamine 6-phoshpate epimerase | N-Acetyl-D-mannosamine 6-phosphate => N-Acetyl-D-glucosamine 6-phosphate | cytoplasm | 5.1.3.9 | COBRAProtein91 [LCABL_RS09800] | -
L-iditol 2-dehydrogenase | L-Iditol + NAD+ <=> H+ + NADH + L-Sorbose | cytoplasm | - | COBRAProtein643 [LCABL_RS14265] | -
D-sorbitol dehydrogenase | NAD+ + D-Sorbitol => D-Fructose + H+ + NADH | cytoplasm | - | COBRAProtein643 [LCABL_RS14265] | -
Mannitol dehydrogenase | D-Fructose + H+ + NADH => D-Mannitol + NAD+ | cytoplasm | - | COBRAProtein643 [LCABL_RS14265] | -
L-sorbitol dehydrogenase (L-sorbose-producing) | NAD+ + L-Sorbitol => H+ + NADH + L-Sorbose | cytoplasm | 1.1.1.14 | COBRAProtein643 [LCABL_RS14265] | -
L-ascorbate 6-phosphate lactonase | L-ascorbate-6-phosphate + H2O => 3-keto-L-gulonate-6-phosphate | cytoplasm | 3.1.1, 3.1.1.- | COBRAProtein682 [LCABL_RS14255] | -
2-deoxy-D-gluconate 3-dehydrogenase | 2-Deoxy-D-gluconate + NAD+ <=> 3-Dehydro-2-deoxy-D-gluconate + H+ + NADH | cytoplasm | 1.1.1.125 | COBRAProtein683 [LCABL_RS13990] | -
3-hexulose-6-phosphate synthase | Arabino-3-hexulose-6-P <=> Formaldehyde + D-Ribulose 5-phosphate | cytoplasm | 4.1.2.43 | COBRAProtein689 [LCABL_RS02080] | -

Genes: COBRAProtein46, COBRAProtein77, COBRAProtein76, COBRAProtein90, COBRAProtein91, COBRAProtein94, COBRAProtein169, COBRAProtein168, COBRAProtein42, COBRAProtein41, COBRAProtein170, COBRAProtein187, COBRAProtein188, COBRAProtein225, COBRAProtein230, COBRAProtein233, COBRAProtein234, COBRAProtein235, COBRAProtein237, COBRAProtein239, COBRAProtein238, COBRAProtein236, COBRAProtein240, COBRAProtein247, COBRAProtein250, COBRAProtein251, COBRAProtein334, COBRAProtein333, COBRAProtein337, COBRAProtein336, COBRAProtein350, COBRAProtein348, COBRAProtein349, COBRAProtein357, COBRAProtein359, COBRAProtein360, COBRAProtein364, COBRAProtein411, COBRAProtein414, COBRAProtein428, COBRAProtein521, COBRAProtein527, COBRAProtein526, COBRAProtein543, COBRAProtein598, COBRAProtein605, COBRAProtein603, COBRAProtein604, COBRAProtein606, COBRAProtein200, COBRAProtein608, COBRAProtein607, COBRAProtein613, COBRAProtein614, COBRAProtein616, COBRAProtein615, COBRAProtein618, COBRAProtein619, COBRAProtein617, COBRAProtein621, COBRAProtein620, COBRAProtein623, COBRAProtein624, COBRAProtein628, COBRAProtein629, COBRAProtein626, COBRAProtein627, COBRAProtein630, COBRAProtein631, COBRAProtein638, COBRAProtein643, COBRAProtein649, COBRAProtein301, COBRAProtein669, COBRAProtein670, COBRAProtein678, COBRAProtein680, COBRAProtein675, COBRAProtein682, COBRAProtein683, COBRAProtein689, COBRAProtein690